Organism: Homo sapiens
Source: PhosphoSitePlus regulatory sites

Modified sites with a known effect (8):
- K30 ubiquitylation: YFKKLNYkDCEKAVK | domain SAM_2 | function: ubiquitination | PMID 22902619
- Y113 phosphorylation: SSFEEDDyESPNDDQ | function: molecular association, regulation; phosphorylation | process: cytoskeletal reorganization; transcription, induced; signaling pathway regulation | protein binding: NCK1 (induced); ITK (induced); PIK3R1 (induced); VAV1 (induced) | note: transcriptional activity of NFAT and AP-1; regulates NK cell activation | PMID 11046020; 12817019; 15388330; 17148460; 21725281; 22534133; 22786724; 23901140
- Y128 phosphorylation: DGEDDGDyESPNEEE | function: molecular association, regulation; phosphorylation | process: cytoskeletal reorganization; transcription, induced; signaling pathway regulation | protein binding: NCK1 (induced); ITK (induced); PIK3R1 (induced); VAV1 (induced) | note: transcriptional activity of NFAT and AP-1; regulates NK cell activation; regulates TCR signaling | PMID 11046020; 12817019; 15388330; 17148460; 21725281; 22534133; 22786724; 23901140; 33482200
- Y145 phosphorylation: PVEDDADyEPPPSND | function: molecular association, regulation; phosphorylation | process: exocytosis, induced; cytoskeletal reorganization; transcription, induced | protein binding: NCK1 (induced); VAV1 (induced) | PMID 11046020; 12817019; 17148460; 21725281; 22534133; 33931484
- Y173 phosphorylation: FPNSNSMyIDRPPSG | function: protein conformation; phosphorylation | process: exocytosis, induced; transcription, induced; signaling pathway regulation | note: induces TCR signaling | PMID 21725281; 31196981; 33931484
- K266 sumoylation: KKPPFSDkPSIPAGR | process: transcription, induced | note: enhances NFAT-driven IL-2 transcription | PMID 31666306
- K284 sumoylation: EHLPKIQkPPLPPTT | process: transcription, induced | note: enhances NFAT-driven IL-2 transcription | PMID 31666306
- S376 phosphorylation: SSFPQSAsLPPYFSQ | function: protein degradation; molecular association, regulation; ubiquitination | process: transcription, altered | protein binding: 14-3-3 zeta (induced); 14-3-3 epsilon (induced); 14-3-3 gamma (induced) | PMID 17353368; 22902619

Protein: LCP2 (lymphocyte cytosolic protein 2)
Protein type: Adaptor/scaffold
UniProt: Q13094
